Phosphatidylinositol-5-phosphate 4-kinase type-2 alpha (gene PIP4K2A, UniProt P48426, HMDBP01202, locus 10p12.2); also called 1-phosphatidylinositol-5-phosphate 4-kinase 2-alpha, Diphosphoinositide kinase 2-alpha, PI(5)P 4-kinase type II alpha, PIP4KII-alpha, PIP5KIII, Phosphatidylinositol-5-phosphate 4-kinase type II alpha, PtdIns(4)P-5-kinase B isoform, PtdIns(4)P-5-kinase C isoform, PtdIns(5)P-4-kinase isoform 2-alpha

Organism: Homo sapiens
Type: enzyme
EC: 2.7.1.149
General function: Involved in phosphatidylinositol phosphate kinase activity
Specific function: Catalyzes the phosphorylation of phosphatidylinositol-5- phosphate on the fourth hydroxyl of the myo-inositol ring, to form phosphatidylinositol-4,5-biphosphate
Domains: PIP5K (PF01504)

Pathways
Joubert syndrome (SMP00582); Phosphatidylinositol Phosphate Metabolism (SMP00463)

Associated metabolites
Adenosine triphosphate; ADP

Gene Ontology
Function: phosphatidylinositol phosphate kinase activity; lipid kinase activity; transferase activity; transferase activity, transferring phosphorus-containing groups; kinase activity; catalytic activity
Process: metabolic process; phosphatidylinositol metabolic process; phosphoinositide metabolic process; phospholipid metabolic process; organophosphate metabolic process; glycerophospholipid metabolic process

References
PMID 15489334, PMID 19608861, PMID 18691976, PMID 19369195, PMID 19413330, PMID 15164054, PMID 18083107, PMID 7852364, PMID 7639683, PMID 9367159